Reaction: Acetyl-CoA + Maltose <=> CoA + Acetyl-maltose
KEGG reaction R06251

Equation
Acetyl-CoA + Maltose <=> CoA + Acetyl-maltose

Compounds
- CoA (C00010, C21H36N7O16P3S)
- Acetyl-CoA (C00024, C23H38N7O17P3S)

Enzymes
- maltose O-acetyltransferase (EC 2.3.1.79)

Comment
- Same as:
- R01556
